Organism: Homo sapiens
Type: enzyme
EC: 3.1.1.29
Location: Mitochondrion
General function: Involved in aminoacyl-tRNA hydrolase activity
Specific function: The natural substrate for this enzyme may be peptidyl-tRNAs which drop off the ribosome during protein synthesis (By similarity). Promotes caspase-independent apoptosis by regulating the function of two transcriptional regulators, AES and TLE1.
Domains: PTH2 (PF01981)

Reactions:
N-substituted aminoacyl-tRNA+Water = N-substituted amino acid + tRNA (experimental data)

Associated metabolites:
Water

Gene Ontology:
Biological process: apoptotic process; negative regulation of gene expression; negative regulation of anoikis; positive regulation of anoikis
Cellular component: cytosol; mitochondrion
Function: hydrolase activity, acting on ester bonds; catalytic activity; hydrolase activity; carboxylesterase activity; aminoacyl-trna hydrolase activity
Molecular function: aminoacyl-tRNA hydrolase activity
Process: metabolic process; biosynthetic process; macromolecule biosynthetic process; cellular macromolecule biosynthetic process; translation

References:
PMID 14702039, PMID 15489334, PMID 18669648, PMID 17974005, PMID 10810093, PMID 15006356, PMID 14660562

Protein: Peptidyl-tRNA hydrolase 2, mitochondrial (gene PTRH2, UniProt Q9Y3E5, HMDBP00526, locus 17q23.1); also called Bcl-2 inhibitor of transcription 1, PTH 2